Reaction: diphosphate + (indol-3-yl)acetyl-L-tryptophan + H(+) + AMP = (indol-3-yl)acetate + ATP + L-tryptophan
Mass and charge balanced.
Compounds:
- diphosphate (MNXM11; chebi:33019), HO7P2, charge -3, SMILES [H]OP(=O)([O-])OP(=O)([O-])[O-]
- (indol-3-yl)acetyl-L-tryptophan (MNXM18662; metacycM:CPD-11230), C21H18N3O3, charge -1, SMILES O=C(CC1=CNC2=CC=CC=C12)N[C@@H](CC1=CNC2=CC=CC=C12)C(=O)[O-]
- H(+) (MNXM1; mnx:PROTON), H, charge 1, SMILES [H+]
- AMP (MNXM728294; chebi:456215), C10H12N5O7P, charge -2, SMILES NC1=NC=NC2=C1N=CN2[C@@H]1O[C@H](COP(=O)([O-])[O-])[C@@H](O)[C@H]1O
- (indol-3-yl)acetate (MNXM383; chebi:30854), C10H8NO2, charge -1, SMILES O=C([O-])CC1=CNC2=C1C=CC=C2
- ATP (MNXM3; chebi:30616), C10H12N5O13P3, charge -4, SMILES NC1=NC=NC2=C1N=CN2[C@@H]1O[C@H](COP(=O)([O-])OP(=O)([O-])OP(=O)([O-])[O-])[C@@H](O)[C@H]1O
- L-tryptophan (MNXM741553; chebi:57912), C11H12N2O2, charge 0, SMILES [NH3+][C@@H](CC1=CNC2=C1C=CC=C2)C(=O)[O-]

The same reaction in each source database:
- MetaCyc: (indol-3-yl)acetate + L-tryptophan + ATP => H+ + (indol-3-yl)acetyl-L-tryptophan + AMP + diphosphate
- ModelSEED: ATP + L-Tryptophan + Indoleacetate = PPi + AMP + 2 H+ + IAA-Trp

Names: RXN-10433.c
EC numbers: 6.3; 6.3.-.-
Source identifiers: MetaCyc RXN-10433, ModelSEED rxn20907
MetaNetX MNXR116368
